FGF11: pathway-derived functional interactions
Reactome functional interaction network. Organism: Homo sapiens.

- FGF11 acts on [activation] CALM3, SCN1B, SCN5A.
- FGF11 acts on and is inhibited (-) by [activation, inhibition] CAMK2A, CAMK2B, CAMK2D, CAMK2G.
- FGF11 is functionally linked, without direction, to [same reaction] RANGRF.